SMC5 (structural maintenance of chromosomes 5)
Signalling relations curated in SPIKE. Organism: Homo sapiens.

Member of: SMC5/6 (complex)
Upstream: ATM regulates (effect not stated) SMC5 by phosphorylation